# KEGG_BASE_EXCISION_REPAIR

Organism: Arabidopsis thaliana
Source: PlantGSEA

Base excision repair

Base excision repair (BER) is the predominant DNA damage repair pathway for the processing of small base lesions, derived from oxidation and alkylation damages. BER is normally defined as DNA repair initiated by lesion-specific DNA glycosylases and completed by either of the two sub-pathways: short-patch BER where only one nucleotide is replaced and long-patch BER where 2-13 nucleotides are replaced. Each sub-pathway of BER relies on the formation of protein complexes that assemble at the site of the DNA lesion and facilitate repair in a coordinated fashion. This process of complex formation appears to provide an increase in specificity and efficiency to the BER pathway, thereby facilitating the maintenance of genome integrity by preventing the accumulation of highly toxic repair intermediates.

Genes (38):
DPB2, PCNA1, PARP1, AT4G12740, PARP2, PCNA2, AT5G13920, AT1G19480, ATXRCC1, AT1G75090, AT1G15970, Pol{lambda}, TIL2, POLD3, MMH-1, AT1G13635, ATNTH1, AT5G26680, AT5G57970, AT1G49250, AT1G75230, AT4G36050, ARP, POLD4, HMGB1,
POLD2, AT3G07930, LIG1, UNG, AT3G12710, NTH2, AT5G44680, OGG1, AT5G63960, AT3G12040, NF-YC10, TIL1, AT3G50880

Authors: Liming Lai and Xijin Ge
Collection: KEGG
